Pathway: 4-hydroxyphenylacetate degradation
Organism: Escherichia coli (strain ATCC 8739 / DSM 1576 / NBRC 3972 / NCIMB 8545 / WDCM 00012 / Crooks)

Class: Aromatic compound metabolism

Sub-pathway: pyruvate and succinate semialdehyde from 4-hydroxyphenylacetate
Step 7 of 7: 4-hydroxy-2-oxo-heptane-1,7-dioate aldolase, gene hpcH (EcolC_3707), UniProt B1IS70, EC 4.1.2.52
  4-hydroxy-2-oxoheptanedioate = succinate semialdehyde + pyruvate [RHEA:25788]
  D-glyceraldehyde + 3-hydroxypyruvate = (3R,4S,5R)-3,4,5,6-tetrahydroxy-2-oxohexanoate [RHEA:80047]
  D-glyceraldehyde + 3-hydroxypyruvate = 2-dehydro-D-gluconate [RHEA:80043]
  D-glyceraldehyde + 3-hydroxypyruvate = 2-dehydro-D-galactonate [RHEA:80051]
  D-glyceraldehyde + pyruvate = 2-dehydro-3-deoxy-L-galactonate [RHEA:80055]
  2-dehydro-3-deoxy-D-gluconate = D-glyceraldehyde + pyruvate [RHEA:35583]
  Cofactors: a divalent metal cation
  Evidence for the pathway: by sequence model
